Pathway figure: Comparative Genome Analysis of the Photosynthetic Betaproteobacteria of the Genus Rhodocyclus: Heterogeneity within Strains Assigned to Rhodocyclus tenuis and Description of Rhodocyclus gracilis sp. nov. as a New Species
Paper: Comparative Genome Analysis of the Photosynthetic Betaproteobacteria of the Genus Rhodocyclus: Heterogeneity within Strains Assigned to Rhodocyclus tenuis and Description of Rhodocyclus gracilis sp. nov. as a New Species. John A. Kyndt, et al. Microorganisms. 2022 Mar;10(3):649. PMC8954225, F5

Caption: (A). Overview of the anaerobic cobalamin genetic pathway that was found in Rhodocyclus strains DSM 110, DSM 111, and DSM 112. Synteny plots were generated in PATRIC [] and genes are colored based on enzymatic family. (B). Overview of the anaerobic and aerobic cobalamin metabolic pathways. Enzyme numbering is the same as corresponding gene numbers in (A).
